Reaction catalysed:
- diphosphate + H2O = 2 phosphate + H(+)
Rhea reactions: diphosphate + H2O = 2 phosphate + H(+) (RHEA:24576)
Cofactors recorded on its proteins: Mg(2+) (181), Mn(2+) (99), Co(2+) (2), Fe(2+) (1), Ni(2+) (1)

Swiss-Prot proteins (281 in 236 organisms):
- Aeropyrum pernix (strain ATCC 700893 / DSM 11879 / JCM 9820 / NBRC 100138 / K1): ppa (Q9YBA5)
- Agrobacterium fabrum (strain C58 / ATCC 33970) (Agrobacterium tumefaciens (strain C58)): ppa (Q8UC37)
- Anoxybacillus flavithermus (strain DSM 21510 / WK1): ppaX (B7GL49)
- Aquifex aeolicus (strain VF5): ppa (O67501)
- Aquifex pyrophilus: ppa (Q8GQS5)
- Arabidopsis thaliana (Mouse-ear cress): PPA1 (Q93V56), PPA2 (P21216), PPA3 (O82793), PPA4 (Q9LFF9), PPA5 (O82597), PPA6 (Q9LXC9), PS2 (Q67YC0), At1g17710 (Q9FZ62), TTM1 (Q9C9B9), TTM2 (Q9C664)
- Archaeoglobus fulgidus (strain ATCC 49558 / DSM 4304 / JCM 9628 / NBRC 100126 / VC-16): ppaC (O29502)
- Aspergillus nidulans (strain FGSC A4 / ATCC 38163 / CBS 112.46 / NRRL 194 / M139) (Emericella nidulans): ipp1 (Q5B912)
- Bacillus anthracis: ppaC (Q81PH9), ppaX (Q6HQY9)
- Bacillus anthracis (strain A0248): ppaC (C3PD52), ppaX (C3P0C8)
- Bacillus anthracis (strain CDC 684 / NRRL 3495): ppaC (C3LG25), ppaX (C3LED0)
- Bacillus cereus (strain 03BB102): ppaC (C1EXV7), ppaX (C1EZE2)
- Bacillus cereus (strain AH187): ppaC (B7HUD5), ppaX (B7HWY7)
- Bacillus cereus (strain AH820): ppaC (B7JRU3), ppaX (B7JFI8)
- Bacillus cereus (strain ATCC 10987 / NRS 248): ppaC (Q736P6), ppaX (Q72XV8)
- Bacillus cereus (strain ATCC 14579 / DSM 31 / CCUG 7414 / JCM 2152 / NBRC 15305 / NCIMB 9373 / NCTC 2599 / NRRL B-3711): ppaC (Q81CE5), ppaX (Q815I8)
- Bacillus cereus (strain B4264): ppaC (B7HA46), ppaX (B7HEG2)
- Bacillus cereus (strain G9842): ppaC (B7IJP9), ppaX (B7IPS5)
- Bacillus cereus (strain Q1): ppaC (B9J353), ppaX (B9J4R5)
- Bacillus cereus (strain ZK / E33L): ppaC (Q63AC7), ppaX (Q631J2)
- Bacillus cytotoxicus (strain DSM 22905 / CIP 110041 / 391-98 / NVH 391-98): ppaC (A7GQ01)
- Bacillus licheniformis (strain ATCC 14580 / DSM 13 / JCM 2505 / CCUG 7422 / NBRC 12200 / NCIMB 9375 / NCTC 10341 / NRRL NRS-1264 / Gibson 46): ppaC (Q65E18)
- Bacillus mycoides (strain KBAB4) (Bacillus weihenstephanensis): ppaC (A9VIG8), ppaX (A9VQ75)
- Bacillus pumilus (strain SAFR-032): ppaC (A8FJD5), ppaX (A8FHS1)
- Bacillus sp. (strain PS3): ppa (P19514)
- Bacillus subtilis (strain 168): ppaC (P37487), ppaX (Q9JMQ2)
- Bacillus thuringiensis (strain Al Hakam): ppaX (A0RKU8)
- Bacillus thuringiensis subsp. konkukian (strain 97-27): ppaC (Q6HHR6), ppaX (Q6HBC8)
- Bacillus velezensis (strain DSM 23117 / BGSC 10A6 / LMG 26770 / FZB42) (Bacillus amyloliquefaciens subsp. plantarum): ppaC (A7ZAR2), ppaX (A7Z971)
- Bartonella bacilliformis (strain ATCC 35685 / KC583 / Herrer 020/F12,63): ppa (P51064)
- Blastochloris viridis (Rhodopseudomonas viridis): ppa (P82992)
- Bos taurus (Bovine): PPA1 (P37980), LHPP (Q0VD18)
- Bradyrhizobium diazoefficiens (strain JCM 10833 / BCRC 13528 / IAM 13628 / NBRC 14792 / USDA 110): ppa (Q89WY0)
- Brevibacillus brevis (strain 47 / JCM 6285 / NBRC 100599): ppaC (C0ZGL2)
- Brucella melitensis biotype 1 (strain ATCC 23456 / CCUG 17765 / NCTC 10094 / 16M): ppa (P65744)
- Brucella suis biovar 1 (strain 1330): ppa (P65745)
- Buchnera aphidicola subsp. Acyrthosiphon pisum (strain APS) (Acyrthosiphon pisum symbiotic bacterium): ppa (P57190)
- Buchnera aphidicola subsp. Baizongia pistaciae (strain Bp): ppa (P59417)
- Buchnera aphidicola subsp. Schizaphis graminum (strain Sg): ppa (Q8KA31)
- Caenorhabditis elegans: pyp-1 (Q18680)
- Caldanaerobacter subterraneus subsp. tengcongensis (strain DSM 15242 / JCM 11007 / NBRC 100824 / MB4) (Thermoanaerobacter tengcongensis): ppaX (Q8R821)
- Campylobacter jejuni subsp. jejuni serotype O:2 (strain ATCC 700819 / NCTC 11168): ppa (Q9PHM9)
- Candida albicans (strain SC5314 / ATCC MYA-2876) (Yeast): IPP1 (P83777)
- Candida glabrata (strain ATCC 2001 / BCRC 20586 / JCM 3761 / NBRC 0622 / NRRL Y-65 / CBS 138) (Yeast) (Nakaseomyces glabratus): IPP1 (Q6FRB7)
- Caulobacter vibrioides (strain ATCC 19089 / CIP 103742 / CB 15) (Caulobacter crescentus): ppa (Q9AC20)
- Chlamydia caviae (strain ATCC VR-813 / DSM 19441 / 03DC25 / GPIC) (Chlamydophila caviae): ppa (Q821T4)
- Chlamydia muridarum (strain MoPn / Nigg): ppa (Q9PLF1)
- Chlamydia pneumoniae (Chlamydophila pneumoniae): ppa (Q9Z6Y8)
- Chlamydia trachomatis serovar A (strain ATCC VR-571B / DSM 19440 / HAR-13): ppa (Q3KKS0)
- Chlamydia trachomatis serovar D (strain ATCC VR-885 / DSM 19411 / UW-3/Cx): ppa (O84777)
- Chlamydia trachomatis serovar L2 (strain ATCC VR-902B / DSM 19102 / 434/Bu): ppa (B0B8Z8)
- Chlamydia trachomatis serovar L2b (strain UCH-1/proctitis): ppa (B0BAM7)
- Chlamydomonas reinhardtii (Chlamydomonas smithii): ppa1 (Q93Y52), ppa2 (Q949J1)
- Clostridium acetobutylicum (strain ATCC 824 / DSM 792 / JCM 1419 / IAM 19013 / LMG 5710 / NBRC 13948 / NRRL B-527 / VKM B-1787 / 2291 / W): ppaC (Q97H75)
- Clostridium perfringens (strain 13 / Type A): CPE2055 (Q8XIQ9), ppaX (Q8XIY6)
- Corynebacterium efficiens (strain DSM 44549 / YS-314 / AJ 12310 / JCM 11189 / NBRC 100395): ppa (Q8FMF8)
- Corynebacterium glutamicum (strain ATCC 13032 / DSM 20300 / JCM 1318 / BCRC 11384 / CCUG 27702 / LMG 3730 / NBRC 12168 / NCIMB 10025 / NRRL B-2784 / 534): ppa (Q8NM79)
- Cyanophora paradoxa: P80887
- Danio rerio (Zebrafish) (Brachydanio rerio): lhpp (A5PLK2)
- Debaryomyces hansenii (strain ATCC 36239 / CBS 767 / BCRC 21394 / JCM 1990 / NBRC 0083 / IGC 2968) (Yeast) (Torulaspora hansenii): IPP1 (Q6BWA5)
- Deinococcus radiodurans (strain ATCC 13939 / DSM 20539 / JCM 16871 / CCUG 27074 / LMG 4051 / NBRC 15346 / NCIMB 9279 / VKM B-1422 / R1): ppaC (Q9RRB7)
- Dictyostelium discoideum (Social amoeba): ppa1 (Q54PV8)
- Drosophila melanogaster (Fruit fly): Nurf-38 (O77460)
- Encephalitozoon cuniculi (strain GB-M1) (Microsporidian parasite): IPP1 (Q8SR69)
- Enterococcus faecalis (strain ATCC 700802 / V583): ppaC (Q834N3)
- Eremothecium gossypii (strain ATCC 10895 / CBS 109.51 / FGSC 9923 / NRRL Y-1056) (Yeast) (Ashbya gossypii): IPP1 (Q757J8)
- Escherichia coli (strain K12): ppa (P0A7A9)
- Escherichia coli O157:H7: ppa (P0A7B0)
- Escherichia coli O6:H1 (strain CFT073 / ATCC 700928 / UPEC): ppa (Q8FAG0)
- Euglena gracilis: P81987
- Exiguobacterium artemiae (strain DSM 17290 / CCUG 55495 / CIP 109462 / JCM 13490 / 255-15) (Exiguobacterium sibiricum): ppaC (B1YLU2)
- Exiguobacterium sp. (strain ATCC BAA-1283 / AT1b): ppaC (C4L0S9)
- Geobacillus stearothermophilus (Bacillus stearothermophilus): ppa (O05724)
- Gluconobacter oxydans (strain 621H) (Gluconobacter suboxydans): ppa (O05545)
- Haemophilus ducreyi (strain 35000HP / ATCC 700724): ppa (Q7VPC0)
- Haemophilus influenzae (strain ATCC 51907 / DSM 11121 / KW20 / Rd): ppa (P44529)
- Halalkalibacterium halodurans (strain ATCC BAA-125 / DSM 18197 / FERM 7344 / JCM 9153 / C-125) (Bacillus halodurans): ppa (Q9KCG7), ppaX (Q9K6Y7)
- Halobacterium salinarum (strain ATCC 700922 / JCM 11081 / NRC-1) (Halobacterium halobium): ppa (Q9HSF3)
- Haloferax volcanii (strain ATCC 29605 / DSM 3757 / JCM 8879 / NBRC 14742 / NCIMB 2012 / VKM B-1768 / DS2) (Halobacterium volcanii): ipp (D4GT97)
- Helicobacter pylori (strain ATCC 700392 / 26695) (Campylobacter pylori): ppa (P56153)
- Helicobacter pylori (strain J99 / ATCC 700824) (Campylobacter pylori J99): ppa (Q9ZLL5)
- Homo sapiens (Human): PPA2 (Q9H2U2), PPA1 (Q15181), LHPP (Q9H008)
- Hordeum vulgare subsp. vulgare (Domesticated barley): IPP (O23979)
- Kluyveromyces lactis (strain ATCC 8585 / CBS 2359 / DSM 70799 / NBRC 1267 / NRRL Y-1140 / WM37) (Yeast) (Candida sphaerica): IPP1 (P13998)
- Komagataella pastoris (Yeast) (Pichia pastoris): IPP1 (O13505)
- Lactiplantibacillus plantarum (strain ATCC BAA-793 / NCIMB 8826 / WCFS1) (Lactobacillus plantarum): ppaC (Q88W32)
- Lactobacillus acidophilus (strain ATCC 700396 / NCK56 / N2 / NCFM): ppaC (Q5FK05)
- Lactobacillus delbrueckii subsp. bulgaricus (strain ATCC 11842 / DSM 20081 / BCRC 10696 / JCM 1002 / NBRC 13953 / NCIMB 11778 / NCTC 12712 / WDCM 00102 / Lb 14): ppaC (Q1GAB5)
- Lactobacillus delbrueckii subsp. bulgaricus (strain ATCC BAA-365 / Lb-18): ppaC (Q04AP3)
- Lactobacillus gasseri (strain ATCC 33323 / DSM 20243 / BCRC 14619 / CIP 102991 / JCM 1131 / KCTC 3163 / NCIMB 11718 / NCTC 13722 / AM63): ppaC (Q043J4)
- Lactobacillus helveticus (strain DPC 4571): ppaC (A8YVH1)
- Lactobacillus johnsonii (strain CNCM I-12250 / La1 / NCC 533): ppaC (Q74JD5)
- Lactococcus lactis subsp. lactis (strain IL1403) (Streptococcus lactis): ppaC (Q9CEM5)
- Legionella pneumophila: ppa (O34955)
- Leifsonia xyli subsp. xyli (strain CTCB07): ppa (Q6ACP7)
- Leptospira interrogans serogroup Icterohaemorrhagiae serovar Lai (strain 56601): ppa (Q8EZ21)
- Leptospira interrogans serogroup Icterohaemorrhagiae serovar copenhageni (strain Fiocruz L1-130): ppa (Q72MG4)
- Listeria innocua serovar 6a (strain ATCC BAA-680 / CLIP 11262): ppaC (Q92BR1), ppaX (Q928B2)
- Listeria monocytogenes serotype 4a (strain HCC23): ppaC (B8DE62), ppaX (B8DBN0)
- Listeria monocytogenes serotype 4b (strain CLIP80459): ppaC (C1KV95), ppaX (C1KYP8)
- Listeria monocytogenes serotype 4b (strain F2365): ppaC (Q71ZM2), ppaX (Q71WU6)
- Listeria monocytogenes serovar 1/2a (strain ATCC BAA-679 / EGD-e): ppaC (Q8Y757), ppaX (Q8Y4G3)
- Listeria welshimeri serovar 6b (strain ATCC 35897 / DSM 20650 / CCUG 15529 / CIP 8149 / NCTC 11857 / SLCC 5334 / V8): ppaC (A0AIQ0), ppaX (A0ALG5)
- Macaca fascicularis (Crab-eating macaque) (Cynomolgus monkey): PPA1 (Q4R543)
- Malacoplasma penetrans (strain HF-2) (Mycoplasma penetrans): ppa (Q8EVW9)
- Mesorhizobium japonicum (strain LMG 29417 / CECT 9101 / MAFF 303099) (Mesorhizobium loti (strain MAFF 303099)): ppa (Q98ER2)
- Methanocaldococcus jannaschii (strain ATCC 43067 / DSM 2661 / JAL-1 / JCM 10045 / NBRC 100440) (Methanococcus jannaschii): ppaC (Q58025)
- Methanopyrus kandleri (strain AV19 / DSM 6324 / JCM 9639 / NBRC 100938): ppa (Q8TVE2)
- Methanosarcina acetivorans (strain ATCC 35395 / DSM 2834 / JCM 12185 / C2A): ppa (Q8TMI3)
- Methanosarcina mazei (strain ATCC BAA-159 / DSM 3647 / Goe1 / Go1 / JCM 11833 / OCM 88) (Methanosarcina frisia): ppa (Q8PWY5)
- Methanothermobacter thermautotrophicus (strain ATCC 29096 / DSM 1053 / JCM 10044 / NBRC 100330 / Delta H) (Methanobacterium thermoautotrophicum): ppa (O26363)
- Methanothrix thermoacetophila (strain DSM 6194 / JCM 14653 / NBRC 101360 / PT) (Methanosaeta thermophila): ppaC (A0B5R0)
- Mus musculus (Mouse): Ppa2 (Q91VM9), Ppa1 (Q9D819), Lhpp (Q9D7I5)
- Mycobacterium bovis (strain ATCC BAA-935 / AF2122/97): ppa (P65747)
- Mycobacterium leprae (strain TN): ppa (O69540)
- Mycobacterium tuberculosis (strain ATCC 25618 / H37Rv): ppa (P9WI55)
- Mycobacterium tuberculosis (strain CDC 1551 / Oshkosh): ppa (P9WI54)
- Mycoplasmoides genitalium (strain ATCC 33530 / DSM 19775 / NCTC 10195 / G37) (Mycoplasma genitalium): ppa (P47593)
- Mycoplasmoides pneumoniae (strain ATCC 29342 / M129 / Subtype 1) (Mycoplasma pneumoniae): ppa (P75250)
- Mycoplasmopsis pulmonis (strain UAB CTIP) (Mycoplasma pulmonis): ppa (Q98Q96)
- Nanoarchaeum equitans (strain Kin4-M): ppa (Q74MY6)
- Neisseria meningitidis serogroup A / serotype 4A (strain DSM 15465 / Z2491): ppa (Q9JVG3)
- Neisseria meningitidis serogroup B (strain ATCC BAA-335 / MC58): ppa (Q9K0G4)
- Neurospora crassa (strain ATCC 24698 / 74-OR23-1A / CBS 708.71 / DSM 1257 / FGSC 987): ipp-1 (Q6MVH7)
- Nitratidesulfovibrio vulgaris (strain ATCC 29579 / DSM 644 / CCUG 34227 / NCIMB 8303 / VKM B-1760 / Hildenborough) (Desulfovibrio vulgaris): P19371
- Nostoc sp. (strain PCC 7120 / SAG 25.82 / UTEX 2576): ppa (P80562)
- Oceanobacillus iheyensis (strain DSM 14371 / CIP 107618 / JCM 11309 / KCTC 3954 / HTE831): ppaC (Q8CUT9), ppaX (Q8ENK3)
- Ochromonas danica (Golden alga) (Chlorochromonas danica): P81988
- Oryza sativa subsp. indica (Rice): IPP (A2X8Q3)
- Oryza sativa subsp. japonica (Rice): IPP (Q0DYB1)
- Pasteurella multocida (strain Pm70): ppa (P57918)
- Picrophilus torridus (strain ATCC 700027 / DSM 9790 / JCM 10055 / NBRC 100828 / KAW 2/3): ppa (Q6KZB3)
- Plasmodium falciparum (isolate 3D7): MAL3P6.3 (O77392)
- Pongo abelii (Sumatran orangutan) (Pongo pygmaeus abelii): PPA1 (Q5R8T6)
- Priestia megaterium (Bacillus megaterium): ppaC (P56948)
- Pseudanabaena galeata (strain PCC 6901): ppa (P0CAP8)
- Pseudanabaena sp. (strain PCC 6903): ppa (P58733)
- Pseudomonas aeruginosa (strain ATCC 15692 / DSM 22644 / CIP 104116 / JCM 14847 / LMG 12228 / 1C / PRS 101 / PAO1): ppa (Q9HWZ6)
- Pseudomonas putida (strain ATCC 47054 / DSM 6125 / CFBP 8728 / NCIMB 11950 / KT2440): ppa (Q88QF6)
- Pseudomonas syringae pv. tomato (strain ATCC BAA-871 / DC3000): ppa1 (Q889M7), ppa2 (Q87WD6)
- Pyrococcus abyssi (strain GE5 / Orsay): ppa (Q9UY24)
- Pyrococcus furiosus (strain ATCC 43587 / DSM 3638 / JCM 8422 / Vc1): ppa (Q8U438)
- Pyrococcus horikoshii (strain ATCC 700860 / DSM 12428 / JCM 9974 / NBRC 100139 / OT-3): ppa (O59570)
- Ralstonia nicotianae (strain ATCC BAA-1114 / GMI1000) (Ralstonia solanacearum): ppa (Q8XWX1)
- Rattus norvegicus (Rat): Lhpp (Q5I0D5)
- Rhizobium meliloti (strain 1021) (Ensifer meliloti) (Sinorhizobium meliloti): ppa (Q92LH1)
- Rhodospirillum rubrum (strain ATCC 11170 / ATH 1.1.1 / DSM 467 / LMG 4362 / NCIMB 8255 / S1): ppa (Q9RGQ1)
- Rickettsia bellii (strain RML369-C): ppa (Q1RIN6)
- Rickettsia conorii (strain ATCC VR-613 / Malish 7): ppa (Q92H74)
- Rickettsia felis (strain ATCC VR-1525 / URRWXCal2) (Rickettsia azadi): ppa (Q4UKW0)
- Rickettsia prowazekii (strain Madrid E): ppa (Q9ZCW5)
- Rickettsia typhi (strain ATCC VR-144 / Wilmington): ppa (Q68WE9)
- Saccharolobus solfataricus (strain ATCC 35092 / DSM 1617 / JCM 11322 / P2) (Sulfolobus solfataricus): ppa (Q97W51)
- Saccharomyces cerevisiae (strain ATCC 204508 / S288c) (Baker's yeast): PPA2 (P28239), IPP1 (P00817)
- Salmonella typhi: ppa (P65749)
- Salmonella typhimurium (strain LT2 / SGSC1412 / ATCC 700720): ppa (P65748)
- Schizosaccharomyces pombe (strain 972 / ATCC 24843) (Fission yeast): ceo2 (P87118), ipp1 (P19117)
- Shouchella clausii (strain KSM-K16) (Alkalihalobacillus clausii): ppaC (Q5WDX3)
- Solanum tuberosum (Potato): PPA1 (Q43187)
- Staphylococcus aureus (strain COL): ppaC (Q5HEK1)
- Staphylococcus aureus (strain JH1): ppaC (A6U325)
- Staphylococcus aureus (strain JH9): ppaC (A5IU87)
- Staphylococcus aureus (strain MRSA252): ppaC (Q6GFD7)
- Staphylococcus aureus (strain MSSA476): ppaC (Q6G813)
- Staphylococcus aureus (strain MW2): ppaC (P65754)
- Staphylococcus aureus (strain Mu3 / ATCC 700698): ppaC (A7X451)
- Staphylococcus aureus (strain Mu50 / ATCC 700699): ppaC (P65752)
- Staphylococcus aureus (strain N315): ppaC (P65753)
- Staphylococcus aureus (strain NCTC 8325 / PS 47): ppaC (Q2FWY1)
- Staphylococcus aureus (strain USA300 / TCH1516): ppaC (A8Z2T4)
- Staphylococcus aureus (strain USA300): ppaC (Q2FFH6)
- Staphylococcus aureus (strain bovine RF122 / ET3-1): ppaC (Q2YU53)
- Staphylococcus carnosus (strain TM300): ppaC (B9DMR8)
- Staphylococcus epidermidis (strain ATCC 12228 / FDA PCI 1200): ppaC (Q8CNN7)
- Staphylococcus epidermidis (strain ATCC 35984 / DSM 28319 / BCRC 17069 / CCUG 31568 / BM 3577 / RP62A): ppaC (Q5HN17)
- Staphylococcus haemolyticus (strain JCSC1435): ppaC (Q4L7N2)
- Staphylococcus saprophyticus subsp. saprophyticus (strain ATCC 15305 / DSM 20229 / NCIMB 8711 / NCTC 7292 / S-41): ppaC (Q49YW3)
- Streptococcus agalactiae serotype III (strain NEM316): ppaC (Q8E4D4)
- Streptococcus agalactiae serotype Ia (strain ATCC 27591 / A909 / CDC SS700): ppaC (Q3K0B5)
- Streptococcus agalactiae serotype V (strain ATCC BAA-611 / 2603 V/R): ppaC (Q8DYS6)
- Streptococcus equi subsp. equi (strain 4047): ppaC (C0M7N7)
- Streptococcus equi subsp. zooepidemicus (strain H70): ppaC (C0MGI9)
- Streptococcus equi subsp. zooepidemicus (strain MGCS10565): ppaC (B4U4N8)
- Streptococcus gordonii (strain Challis / ATCC 35105 / BCRC 15272 / CH1 / DL1 / V288): ppaC (P95765)
- Streptococcus mutans serotype c (strain ATCC 700610 / UA159): ppaC (O68579)
- Streptococcus pneumoniae (strain 70585): ppaC (C1C8C3)
- Streptococcus pneumoniae (strain ATCC 700669 / Spain 23F-1): ppaC (B8ZLD4)
- Streptococcus pneumoniae (strain ATCC BAA-255 / R6): ppaC (P65756)
- Streptococcus pneumoniae (strain CGSP14): ppaC (B2IR53)
- Streptococcus pneumoniae (strain Hungary19A-6): ppaC (B1ICV4)
- Streptococcus pneumoniae (strain JJA): ppaC (C1CFB5)
- Streptococcus pneumoniae (strain P1031): ppaC (C1CLN3)
- Streptococcus pneumoniae (strain Taiwan19F-14): ppaC (C1CSF2)
- Streptococcus pneumoniae serotype 19F (strain G54): ppaC (B5E699)
- Streptococcus pneumoniae serotype 2 (strain D39 / NCTC 7466): ppaC (Q04JL5)
- Streptococcus pneumoniae serotype 4 (strain ATCC BAA-334 / TIGR4): ppaC (P65755)
- Streptococcus pyogenes serotype M1: ppaC (P65757)
- Streptococcus pyogenes serotype M18 (strain MGAS8232): ppaC (P65759)
- Streptococcus pyogenes serotype M3 (strain ATCC BAA-595 / MGAS315): ppaC (P0DD14)
- Streptococcus pyogenes serotype M3 (strain SSI-1): ppaC (P0DD15)
- Streptococcus pyogenes serotype M49 (strain NZ131): ppaC (B5XJY9)
- Streptococcus pyogenes serotype M5 (strain Manfredo): ppaC (A2RG81)
- Streptococcus pyogenes serotype M6 (strain ATCC BAA-946 / MGAS10394): ppaC (Q5XDN3)
- Streptococcus sanguinis (strain SK36): ppaC (A3CPM5)
- Streptococcus suis (strain 05ZYH33): ppaC (A4VWZ2)
- Streptococcus suis (strain 98HAH33): ppaC (A4W395)
- Streptococcus thermophilus (strain ATCC BAA-250 / LMG 18311): ppaC (Q5M5T1)
- Streptococcus thermophilus (strain ATCC BAA-491 / LMD-9): ppaC (Q03M65)
- Streptococcus thermophilus (strain CNRZ 1066): ppaC (Q5M194)
- Streptococcus uberis (strain ATCC BAA-854 / 0140J): ppaC (B9DTT7)
- Streptomyces coelicolor (strain ATCC BAA-471 / A3(2) / M145): ppa (Q9X8I9)
- Sulfolobus acidocaldarius (strain ATCC 33909 / DSM 639 / JCM 8929 / NBRC 15157 / NCIMB 11770): ppa (P50308)
- Sulfurisphaera tokodaii (strain DSM 16993 / JCM 10545 / NBRC 100140 / 7) (Sulfolobus tokodaii): ppa (Q974Y8)
- Synechocystis sp. (strain ATCC 27184 / PCC 6803 / Kazusa): ppa (P80507)
- Thermococcus kodakarensis (strain ATCC BAA-918 / JCM 12380 / KOD1) (Pyrococcus kodakaraensis (strain KOD1)): ppa (Q5JIY3)
- Thermococcus litoralis (strain ATCC 51850 / DSM 5473 / JCM 8560 / NS-C): ppa (P77992)
- Thermoplasma acidophilum (strain ATCC 25905 / DSM 1728 / JCM 9062 / NBRC 15155 / AMRC-C165): ppa (P37981)
- Thermoplasma volcanium (strain ATCC 51530 / DSM 4299 / JCM 9571 / NBRC 15438 / GSS1): ppa (Q979E6)
- Thermosynechococcus vestitus (strain NIES-2133 / IAM M-273 / BP-1): ppa (Q8DHR2)
- Thermotoga maritima (strain ATCC 43589 / DSM 3109 / JCM 10099 / NBRC 100826 / MSB8): mazG (Q9X015), ppaC (Q9WZ56)
- Thermus thermophilus (strain ATCC 27634 / DSM 579 / HB8): ppa (P38576)
- Ureaplasma parvum serovar 3 (strain ATCC 700970): ppa (Q9PQH6)
- Vibrio cholerae serotype O1 (strain ATCC 39315 / El Tor Inaba N16961): ppa (Q9KP34)
- Vibrio parahaemolyticus serotype O3:K6 (strain RIMD 2210633): ppa (Q87SW1)
- Vibrio vulnificus (strain CMCP6): ppa (Q8DE89)
- Vibrio vulnificus (strain YJ016): ppa (Q7MPD2)
- Wigglesworthia glossinidia brevipalpis: ppa (Q8D274)
- Xanthomonas campestris pv. campestris (strain ATCC 33913 / DSM 3586 / NCPPB 528 / LMG 568 / P 25): ppa (Q8P5M4)
- Xanthomonas citri pv. citri (strain 306): ppa (Q8PH18)
- Xenopus laevis (African clawed frog): lhpp (Q3B8E3)
- Xylella fastidiosa (strain 9a5c): ppa (P65750)
- Xylella fastidiosa (strain Temecula1 / ATCC 700964): ppa (P65751)
- Yarrowia lipolytica (strain CLIB 122 / E 150) (Yeast) (Candida lipolytica): IPP1 (Q6C1T4)
- Yersinia pestis: ppa (Q8ZB98)
- Zea mays (Maize): IPP (O48556)
- Zygosaccharomyces bailii: IPP1 (Q9C0T9)

This is EC 3.6.1.1, inorganic diphosphatase.
Other names: diphosphate phosphohydrolase; inorganic pyrophosphatase; pyrophosphate phosphohydrolase
Class: Hydrolases (EC 3.-.-.-) > Acting on acid anhydrides (EC 3.6.-.-) > In phosphorus-containing anhydrides (EC 3.6.1.-)
Comments:
- Specificity varies with the source and with the activating metal ion.
- The enzyme from some sources may be identical with EC 3.1.3.1 or EC 3.1.3.9. cf. EC 7.1.3.1.
